MNXR200125: phospholipase A2

Reaction: a 2-lysophosphatidylcholine + (5Z,8Z,11Z,14Z,17Z)-eicosapentaenoate = a 1-acyl-2-icosapentaenoatenoyl-phosphatidylcholine + H2O
Not balanced or not checked.
Compounds:
- a 2-lysophosphatidylcholine (MNXM1108004; metacycM:2-Lysophosphatidylcholines), C9H19NO7P*, charge 0, SMILES [*]C(=O)OC[C@@H](O)COP(=O)([O-])OCC[N+](C)(C)C
- (5Z,8Z,11Z,14Z,17Z)-eicosapentaenoate (MNXM727959; chebi:58562), C20H29O2, charge -1, SMILES CC/C=C\C/C=C\C/C=C\C/C=C\C/C=C\CCCC(=O)[O-]
- a 1-acyl-2-icosapentaenoatenoyl-phosphatidylcholine (MNXM1562600; metacycM:2-EPA-PC), C29H47NO8P*, charge 0, SMILES [*]C(=O)OC[C@H](COP(=O)([O-])OCC[N+](C)(C)C)OC(=O)CCC/C=C\C/C=C\C/C=C\C/C=C\C/C=C\CC
- H2O (WATER; mnx:WATER), H2O, charge 0, SMILES [H]O[H]
EC numbers: 3.1.1.4 (phospholipase A2)

The same reaction in each source database:
- MetaCyc RXN-23562: a 1-acyl-2-icosapentaenoatenoyl-phosphatidylcholine + H2O => a 2-lysophosphatidylcholine + (5Z,8Z,11Z,14Z,17Z)-icosapentaenoate + H+
